SynGO synapse annotation of Ngef
Organism: Mus musculus
Type: Gene Ontology causal activity model
Rationale: Fig.6: "Ephexin1 is phosphorylated by Cdk5-p35" Fig.7: "Cdk5 phosphorylation of ephexin1 regulates EphA4-dependent GEF activity" Fig.8: "Cdk5-dependent phosphorylation of ephexin1 is required for the ephrin-A1-mediated spine retraction" - "In ephexin1 knockdown neurons, however, ephrin-A1 did not reduce spine density (Fig. 8a-c). Similarly, ephrin-A1 did not reduce spine density in neurons from genetically ephexin1-deficient (ephexin1-/-; Ngef1-/-) neurons (Fig. 8d,e).". Experimental description: Supplementary methods: Primary cortical and hippocampal neurons were prepared from embryonic day 18-19 rat embryos
Gene products: Ngef

Annotated activities:
1. activity of Ngef [cell fractionation, cell-based assay, confocal microscopy, knockout, over expression analysis, qualitative western immunoblotting: PMID 17143272]
   part of: regulation of synapse pruning (occurs in glutamatergic synapse (part of hippocampal formation)) [PMID 17143272]